# AK4
Organism: Homo sapiens
Identifier: P27144
Protein name: Adenylate kinase 4, mitochondrial

Regulation collected from pathway and interaction resources:
- AR (Androgen receptor) regulates transcription of AK4 [HTRIdb; PMID 20610535]
- ATF3 (Cyclic AMP-dependent transcription factor ATF-3) induces transcription of AK4 [TRRUST, DoRothEA confidence D; PMID 23002211]
- EPAS1 (Endothelial PAS domain-containing protein 1) regulates transcription of AK4 [PAZAR; PMID 20061373]

Intercellular roles and location: intracellular